Kinetic measurements of one enzymatic reaction
Escherichia coli: enzyme, panE (P0A9J4). Source: Crystal structure of Escherichia coli ketopantoate reductase in a ternary complex with NADP+ and pantoate bound: substrate recognition, conformational change, and cooperativity (PMID 17229734).
  - forward direction; Kd(2-Dehydropantoate) 0.0081 ± 0.0003 M

Reaction: 2-Dehydropantoate + KPR-NADP+ complex <-> KPR-NADP+-2-Dehydropantoate complex (SABIO-RK)